Paradigm of host inflammation responses to Salmonella and its interaction with autophagy as well as ubiquitination
Autophagy and Ubiquitination in Salmonella Infection and the Related Inflammatory Responses. Lidan Wang, et al. Front Cell Infect Microbiol. 2018;8:78. PMC5861197, Figure 3

The paradigm of host inflammation responses to Salmonella and its interaction with autophagy as well as ubiquitination. PAMPs from Salmonella are recognized by membrane-bound TLRs in the extracellular space and within endosomes. The recognition of TLRs activate NF-κB and interferon-regulatory factors pathway to produce pro-inflammatory cytokines responding to Salmonellae. SLRs and NLRs are PRRs in the cytosol detecting intracellular pathogens. SLRs not only enable autophagy to degrade bacteria but also act as an inflammatory signaling platform. The activation of inflammasomes, which consist of caspase-1, NLRs, etc., can affect the inflammation in cytosol directly. NLRP3 and NLRC4 can lead to processing of caspase-1 or caspase-11, followed by secretion of pro-IL-1β and pro-IL-18 resulting in pyroptosis. NLRP6 and NLRP12 are also activated by Salmonella through unknown ligands that inhibiting NF-κB pathway.

Automatic matches of the figure's words to Homo sapiens gene names (unchecked): MYD88, TRAF6, TRAF3, IL1B, NLRP12
